Comt mouse PMID:22192380
Organism: Mus musculus
Type: Gene Ontology causal activity model

Activities:
1. activity of Comt [PMID 22192380]
   is causally upstream of or within response to corticosterone [PMID 22192380]

2. activity of Comt [PMID 22192380]
   is causally upstream of or within response to xenobiotic stimulus [PMID 22192380]

3. activity of Comt [PMID 22192380]
   is causally upstream of or within response to stress [PMID 22192380]

4. activity of Comt [PMID 22192380]
   is causally upstream of or within response to cytokine [PMID 22192380]

Gene products: Comt